FKBP10 (Homo sapiens): relations recorded in HumanCyc
Pathway Commons derived these pairs by rule from the database's reactions. Any PMIDs belong to those reactions, and may not test the pair.

FKBP10 controls consumption of peptidylproline (omega=180).
FKBP10 controls production of peptidylproline (omega=0).